Reaction: H2O + Phenyl 6-phospho-beta-D-glucoside <-> beta-D-Glucose 6-phosphate + Phenol (SABIO-RK)

Bacillus subtilis: maltose-6'-phosphate glucosidase (EC 3.2.1.122), glvA (P54716). Source: Mechanism of GlvA from Bacillus subtilis: a detailed kinetic analysis of a 6-phospho-alpha-glucosidase from glycoside hydrolase family 4 (PMID 17676871).
  - Phenyl 6-phospho-beta-D-glucoside + H2O => beta-D-Glucose 6-phosphate + Phenol; cofactor NAD+, Mn2+; rate law Michaelis-Menten; pH 8.4, 37 °C; kcat/Km(Phenyl 6-phospho-beta-D-glucoside) 5.2e+04 M^-1 s^-1, concentration(Mn2+) 0.001 M, concentration(NAD+) 0.0001 M, kcat 1.1 s^-1, concentration(unknown compound) 6.5e-08 M, Km(Phenyl 6-phospho-beta-D-glucoside) 2.3e-05 M
  - Phenyl 6-phospho-beta-D-glucoside + H2O => Phenol + beta-D-Glucose 6-phosphate; cofactor Mn2+, NAD+; rate law Michaelis-Menten; pH 7.5, 37 °C; kcat 0.27 s^-1, concentration(Mn2+) 0.001 M, kcat/Km(Phenyl 6-phospho-beta-D-glucoside) 2500 M^-1 s^-1, concentration(unknown compound) 6.5e-08 M, concentration(NAD+) 0.0001 M, Km(Phenyl 6-phospho-beta-D-glucoside) 0.00011 M